MNXR184874: lysine--tRNA ligase

Reaction: diphosphate + AMP = L-lysine + ATP + a tRNALys
Not balanced or not checked.
Compounds:
- diphosphate (MNXM11; chebi:33019), HO7P2, charge -3, SMILES [H]OP(=O)([O-])OP(=O)([O-])[O-]
- AMP (MNXM728294; chebi:456215), C10H12N5O7P, charge -2, SMILES NC1=NC=NC2=C1N=CN2[C@@H]1O[C@H](COP(=O)([O-])[O-])[C@@H](O)[C@H]1O
- L-lysine (MNXM1364268; chebi:32551), C6H15N2O2, charge 1, SMILES [NH3+]CCCC[C@H]([NH3+])C(=O)[O-]
- ATP (MNXM3; chebi:30616), C10H12N5O13P3, charge -4, SMILES NC1=NC=NC2=C1N=CN2[C@@H]1O[C@H](COP(=O)([O-])OP(=O)([O-])OP(=O)([O-])[O-])[C@@H](O)[C@H]1O
- a tRNALys (MNXM90881; metacycM:LYS-tRNAs), C28H34N11O21P3*, charge -3, SMILES [*]OP(=O)([O-])OC[C@H]1O[C@@H](N2C=CC(N)=NC2=O)[C@H](O)[C@@H]1OP(=O)([O-])OC[C@H]1O[C@@H](N2C=CC(N)=NC2=O)[C@H](O)[C@@H]1OP(=O)([O-])OC[C@H]1O[C@@H](N2C=NC3=C(N)N=CN=C32)[C@H](O)[C@@H]1O
EC numbers: 6.1.1.6 (lysine--tRNA ligase)

The same reaction in each source database:
- ModelSEED rxn42935: ATP + L-Lysine + LYS-tRNAs = PPi + AMP
